Caption: Triterpenoid and ergosterol biosynthetic pathways in T. gaoligongensis, and the structures of antcins detected in the metabolome
Paper: Multi-omics analysis of Taiwanofungus gaoligongensis: effects of different cultivation methods on secondary metabolites. Tingwen He, et al. Front Microbiol. 2025;16(NA). PMC12355660, F8
Pathway figure: Triterpenoid and ergosterol biosynthetic pathways in T
